Tripartite motif-containing 37 (gene TRIM37, UniProt A8WFQ1, BMDBP02316)

Organism: Bos taurus
Type: enzyme
General function: Involved in protein binding

Associated metabolites
Zinc